Target: ERCC6L
Organism: Homo sapiens
Identifier: Q2NKX8
Protein name: DNA excision repair protein ERCC-6-like

Regulation collected from pathway and interaction resources:
1. PLK1 (Serine/threonine-protein kinase PLK1) activates ERCC6L [HINT, IntAct, PhosphoSite, RLIMS-P, SIGNOR, SPIKE, dbPTM, iPTMnet; PMID 17218258, 19596235, 26496610, 33961781, 35271311, 20360068, 22527115]
2. CDK1 (Cyclin-dependent kinase 1) activates ERCC6L [PhosphoSite, SIGNOR, Wang, iPTMnet; PMID 17218258]
3. Signalling regulators without a cited paper, each activates ERCC6L: CCNB1 [Wang]
4. Phosphorylation at Thr1063 by PLK1 [PhosphoSite, RLIMS-P, dbPTM; PMID 22527115, 17218258]; CDK1 [PhosphoSite, SIGNOR; PMID 17218258]
5. Binding partners, no direction known: HTT [IntAct, Lit-BM-17; PMID 23275563, 32814053]

Intercellular roles and location: intracellular